Pathway figure: MicroRNA (miRNA)-mediated modulating response to gemcitabine
Paper: The Emerging Role of MicroRNAs in Regulating the Drug Response of Cholangiocarcinoma. Wen-Kuan Huang, et al. Biomolecules. 2020 Oct;10(10):1396. PMC7600158, F1
Automatic matches of the figure's words to Homo sapiens gene names (unchecked): MIR1249, GSK3B, APC, PTEN, SRC, LIF, CTNNB1, PDK1, NDRG2, NF2, STAT3, CLOCK

Caption: Mechanisms of microRNA (miRNA)-mediated modulating response to gemcitabine. Overexpression of miR-21 reduced gemcitabine cytotoxicity through enhancing PI3K/Akt pathway via inhibiting PTEN. Upregulation of miR-141 and miR200b increased resistance to gemcitabine via targeting CLOCK and PTPN12. Let-7a directly suppressed NF2, leading to upregulated phosphorylation of STAT3 and gemcitabine resistance. PI3KR1 and MMP2 were targets of miR-29b, which enhanced gemcitabine cytotoxicity. Similarly, miR-211 restored gemcitabine sensitivity by inhibiting PI3KR1. Overexpression of miR-181c increased gemcitabine resistance by targeting NDRG2. Mir-130-3p resulted in gemcitabine resistance via suppressing PPARγ. Upregulation of miR-1249 increased chemoresistance by targeting FZD8, a negative regulator of the canonical Wnt pathway. Under hypoxia condition, miR-210 contributed to cell arrest of malignant cholangiocytes by regulating HIF3α, leading to gemcitabine resistance. The arrow at line end indicates activation, while the bar at line end indicates inhibition. Direct targets of miRNAs are depicted in red lettering. Abbreviations: PTEN, phosphatase and tensin homolog; PI3K, phosphoinositide 3-kinase; PI3KR1, PI3K regulatory subunit 1; Akt, protein kinase B; PDK1, phosphoinositide-dependent kinase-1; CLOCK, circadian locomotor output cycles protein kaput; PTPN12, protein tyrosine phosphatase non-receptor type 12; NF2, neurofibromatosis 2; STAT3, signal transducer and activator of transcription 3; Smad2, mothers against decapentaplegic homolog 2; NDRG2, N-myc downstream-regulated gene 2; MMP-2, matrix metalloproteinase 2; PPARγ, peroxisome proliferator-activated receptor-γ; HIF-3α, hypoxia-induced-factor-3α; HIF-1α, hypoxia-induced-factor-1α.
